SahR regulon
Geobacter uraniumreducens Rf4, RegPrecise 3

Biological process: Methionine metabolism
Effector: S-adenosylhomocysteine
Regulator family: ArsR
Regulator locus tag: Gura_3006
Regulog: SahR - Desulfuromonadales
Regulator type: Transcription factor
Regulation mode: repressor
Size: 2 genes in 1 operons
Method: comparative genomics reconstruction; positions are relative to the first gene's start codon

Regulated operons:
- sahR-ahcY. Site: AAATCAAGAAAAACTGATAT at -41 (score 5.5). Genes: sahR (Gura_3006): Transcriptional regulator of methionine metabolism, ArsR family; ahcY (Gura_3005): Adenosylhomocysteinase (EC 3.3.1.1).
